Organism: Pseudoalteromonas atlantica (strain T6c / ATCC BAA-1087)

Member: Anhydro-N-acetylmuramic acid kinase, gene anmK (Patl_2903), UniProt Q15RS7, EC 2.7.1.170
  1,6-anhydro-N-acetyl-beta-muramate + ATP + H2O = N-acetyl-D-muramate 6-phosphate + ADP + H(+) [RHEA:24952]
  Evidence for the pathway: by sequence model
Member: N-acetylmuramic acid 6-phosphate etherase, gene murQ (Patl_4168), UniProt Q15N71, EC 4.2.1.126
  N-acetyl-D-muramate 6-phosphate + H2O = N-acetyl-D-glucosamine 6-phosphate + (R)-lactate [RHEA:26410]
  Function: Specifically catalyzes the cleavage of the D-lactyl ether substituent of MurNAc 6-phosphate, producing GlcNAc 6-phosphate and D-lactate. Together with AnmK, is also required for the utilization of anhydro-N-acetylmuramic acid (anhMurNAc) either imported from the medium or derived from its own cell wall murein, and thus plays a role in cell wall recycling.
  Evidence for the pathway: by sequence model

Pathway: peptidoglycan recycling (cell wall biogenesis) in Pseudoalteromonas atlantica (strain T6c / ATCC BAA-1087).
